LDL-receptor-O-phospho-L-serine (cpd27382) in ModelSEED biochemistry

formula C3H5NO5PR2, charge -1; SMILES *[NH2+][C@@H](COP(=O)([O-])[O-])C(*)=O

Synonyms: O-phospho-L-serine residue; [low-density-lipoprotein receptor]-O-phospho-L-serine; an [HMG-CoA reductase]-O-phospho-L-serine; an [HPr]-O-phospho-L-serine; an [acetyl-CoA carboxylase]-O-phospho-L-serine

MetaCyc Acetyl-CoA-carboxylases-L-phosphoserine, HMG-CoA-Reductase-Phosphoserine, HPR-PHOSPHOSERINES; ChEBI 83421

Formed in:
- ATP + LDL-receptor-L-serine <=> ADP + H+ + LDL-receptor-O-phospho-L-serine (rxn17690, EC 2.7.11.29)
- ATP + apo-ACP <=> ADP + H+ + LDL-receptor-O-phospho-L-serine (rxn57691)
Consumed in:
- H2O + LDL-receptor-O-phospho-L-serine <=> Phosphate + apo-ACP (rxn58215)
- Phosphate + H+ + LDL-receptor-O-phospho-L-serine <=> PPi + apo-ACP (rxn60026)